Type: protein
Organism: Homo sapiens

Curated causal relations that act on it:
IGF1R (Insulin-like growth factor 1 receptor) up-regulates [this protein] by phosphorylation.
  Evidence (PMID 7692086; Homo sapiens): Analysis of the ability of the full-length igfr and its mutant receptors described above to associate with phosphatidylinositol 3 kinase indicated that the association required ptk activity and tyrosine [?] Phosphorylation of the receptors and correlated well with their transforming activities

CDK1 (Cyclin-dependent kinase 1) down-regulates the activity of [this protein] by phosphorylation at Ser259 (KVSNLQVsPKSEDIS).
  Evidence (PMID 12719431; Homo sapiens): Mitotic and stress-induced phosphorylation of HsPI3K-C2alpha targets the protein for degradation. Stress-dependent and mitotic phosphorylation of hspik3-c2alpha occurs on the same serine residue (ser259) within a recognition motif for proline-directed kinases. Mitotic phosphorylation of hspik3-c2alpha can be attributed to cdc2 activity, and stress-induced phosphorylation of hspik3-c2alpha is mediated by jnk/sapk

Regulated entity: PIK3C2A
Identifier: O00443
Protein name: Phosphatidylinositol 4-phosphate 3-kinase C2 domain-containing subunit alpha